IL4R (interleukin 4 receptor)
Signalling relations curated in SPIKE. Organism: Homo sapiens.

- Member of: Cytokine receptors (family)
- Upstream: MYC inhibits (-) IL4R by transcription regulation. MYC putative target genes [Zeller 2006, PMID 17093053]
- Upstream: IL4 activates (+) IL4R by physical interaction [Zhang 2002, PMID 11786020] [Murray 2007, PMID 17312100]
- Upstream: JAK1 activates (+) IL4R by phosphorylation [Jiang 2000, PMID 10856136]
- Downstream: IL4R activates (+) JAK1 by physical interaction [Murray 2007, PMID 17312100]
- Downstream: IL4R activates (+) JAK3 by physical interaction [Murray 2007, PMID 17312100]
- Interacts with: DOK2 [PMID 7499365]; IRS2 [PMID 10233717]; PRKCZ [PMID 15526032]; IL4 (Y2H) [PMID 10219247, 10850446, 17145710]; IRS1 [PMID 8124718]; INPP5D [PMID 11714803]; JAK3 [PMID 12207328]; JAK2 [PMID 8609418]; JAK1 [PMID 11127821]; IL2RG (Y2H) [PMID 8266078, 17145710]; FES [PMID 7518439]; ARIH2 (IP) [PMID 16169070]; SHC1 [PMID 10652211]; STAT6 [PMID 15661890]; SYK [PMID 19783684]